Alclofenac (JAN/USP/INN)
KEGG drug D01252
Also called: Mervan (TN)

Properties:
Formula: C11H11ClO3
Exact mass: 226.0397
Mol weight: 226.65

Efficacy:
Anti-inflammatory

Targets:
PTGS2 (COX2)

Pathways of the targets:
Arachidonic acid metabolism (hsa00590)

Class:
Anti-inflammatory
DG01504  Nonsteroidal anti-inflammatory drug (NSAID)
DG01906  Anti-inflammatory drug, acetic acid derivatives
DG01898  Anti-inflammatory drug, phenylacetic acid derivative

Classification:
Anatomical Therapeutic Chemical (ATC) classification > M MUSCULO-SKELETAL SYSTEM > M01 ANTIINFLAMMATORY AND ANTIRHEUMATIC PRODUCTS > M01A ANTIINFLAMMATORY AND ANTIRHEUMATIC PRODUCTS, NON-STEROIDS > M01AB Acetic acid derivatives and related substances > M01AB06 Alclofenac
Drug groups > Anti-inflammatory > DG01504  Nonsteroidal anti-inflammatory drug (NSAID) > DG01906  Anti-inflammatory drug, acetic acid derivatives > DG01898  Anti-inflammatory drug, phenylacetic acid derivative
Target-based classification of drugs > Enzymes > Oxidoreductases (EC1) > Prostaglandin synthase > PTGS2 (COX2)

Comment:
ATC code: M01AB06

Cross-references:
CAS: 22131-79-9
PubChem: 7848315
LigandBox: D01252
NIKKAJI: J3.154B
